EC 7.1.2.1: P-type H+-exporting transporter (BRENDA) (part 1 of 4)
BRENDA pathways: oxidative phosphorylation
KEGG pathways: Biosynthesis of secondary metabolites; Purine metabolism; Pyrimidine metabolism
MetaCyc pathways: ATP biosynthesis; UTP and CTP dephosphorylation I

Protein in Saccharomyces cerevisiae: studied in [Serrano 1986, Serrano 1990, Berberian 1993, Goffeau 1981, Capieaux 1993, Na 1993, Ahlers 1984, Serrano 1988a, Serrano 1988b, Lecchi 2005, Hu 2004, Chan 2007, Han 2007, Martinez-Munoz 2008, Pereira 2008, Xu 2010, Petrov 2010, Diakov 2010, Petrov 2014, Petrov 2015, Muroi 1994, Pedersen 2018]; PMA1 (P05030) [Guerra 2007, Mason 2014]; different wine yeast strains. Wine yeast can be distinguished in terms of ATPase activity and oleic acid and palmitoic acid in plasma membrane [Aguilera 2006]; enzyme displays a rapid 5-10fold increase in activity when carbon-starved cells are exposed to glucose. Phosphorylation at S911and T921 is related to glucose activation [Lecchi 2007]; strain BY4741 [Johnson 2010]; strain AH109 [Billack 2010]; gene PMA1 [Billack 2009]
Natural substrates and products in Saccharomyces cerevisiae: ATP + H2O + H+/in -> ADP + phosphate + H+/out (the PMA1 gene encoding plasma membrane ATPase is essential because a null mutation is lethal in haploid cells. The proton gradient generated by the enzyme drives the active transport of nutrients by H+-symport. In addition, the external acidification in plants and the internal alkalinization in fungi both resulting from activation of the H+ pump, have been proposed to mediate growth responses) [Serrano 1986]; ATP + H2O + H+/in -> ADP + phosphate + H+/out [Johnson 2010, Billack 2010, Xu 2010]; ATP + H2O + H+[side 1] -> ADP + phosphate + H+[side 2] [Muroi 1994, Pedersen 2018]
Substrates and products in Saccharomyces cerevisiae: ATP + H2O + H+/in -> ADP + phosphate + H+/out [Serrano 1986, Serrano 1990, Berberian 1993, Goffeau 1981, Capieaux 1993, Na 1993, Ahlers 1984, Serrano 1988a, Guerra 2007, Petrov 2010, Diakov 2010, Petrov 2014, Petrov 2015]; GTP + H2O + H+/in -> GDP + phosphate + H+/out (6.5% of the activity with ATP) [Ahlers 1984]; ITP + H2O + H+/in -> IDP + phosphate + H+/out (9.5% of the activity with ATP) [Ahlers 1984]; UTP + H2O + H+/in -> UDP + phosphate + H+/out (9.5% of the activity with ATP) [Ahlers 1984]; ATP + H2O + H+/in -> ADP + phosphate + H+/out (high substrate specificity for ATP) [Serrano 1988b]
Metals and ions in Saccharomyces cerevisiae: Mg2+ (required) [Goffeau 1981, Serrano 1988b, Johnson 2010, Billack 2010]; Mg2+ (Mg2+ may bring about an increase in the affinity of the enzyme for MgATP2-) [Goffeau 1981]; Mg2+ (Mg2+ binding site) [Capieaux 1993]; Mg2+ (activates) [Ahlers 1984]; Co2+ (can substitute for the physiological cofactor Mg2+) [Serrano 1988b]; K+ (small activation) [Serrano 1988b]; Mn2+ (can substitute for the physiological cofactor Mg2+) [Serrano 1988b]; Rb+ (small activation) [Serrano 1988b]; Mg2+ (dependent on) [Petrov 2010]
Activators (+) in Saccharomyces cerevisiae: Phospholipid (requires added phospholid for maximal activity) [Goffeau 1981]; NH4+ (small activation) [Serrano 1988b]; Phospholipid (activated 3fold to 6fold by soybean phospholipids) [Serrano 1988b]; D-glucose (activates, brings about a global conformational change in H+-ATPase) [Lecchi 2005]; neither octyl glucoside, 7-cyclohexyl-1-heptyl-beta-D-maltoside nor n-dodecyl-N,N-dimethylamine-N-oxide activate isoform Pma1p [Pedersen 2018]
Inhibitors (-) in Saccharomyces cerevisiae: Dicyclohexylcarbodiimide [Goffeau 1981, Serrano 1988a, Serrano 1988b]; distilbestrol [Goffeau 1981, Serrano 1988b]; NaF [Goffeau 1981, Ahlers 1984]; vanadate [Goffeau 1981, Serrano 1988b, Guerra 2007, Petrov 2014, Petrov 2015]; Ca2+ (completely inactive when Mg2+ is substituted by Ca2+, strongly inhibited by Ca2+ in presence of Mg2+) [Ahlers 1984]; KF [Ahlers 1984]; Cu2+ [Serrano 1988b]; 2-phenyl-1,2-benzisoselenazol-3(2H)-one (i.e. ebselen, inhibition of enzyme results in inhibition of medium acidification. Fungicidal effect is at least in part due to interference with both the proton-translocating function and the ATPase activity of plasma membrane H+-ATPase) [Chan 2007]; concanamycin A [Johnson 2010, Diakov 2010]; Disulfiram [Johnson 2010]; inhibitor screening, overview [Johnson 2010]; 2-(3-pyridinyl)-1,2-benzisoselenazol-3(2H)-one (an ebselen analogue) [Billack 2010]; 2-phenyl-1,2-benzisoselenazol-3(2H)-one (i.e. ebselen) [Billack 2010]; 2-phenyl-1,2-benzisoselenazol-3(2H)-one 1-oxide (an ebselen analogue) [Billack 2010]; nitrate [Billack 2010]; 2-phenyl-1,2-benzisoselenazol-3(2H)-one (i.e. ebselen, a synthetic selenium-containing compound with antimicrobial activity, effect of ebselen on the growth of the strain, overview; i.e. ebselen, a synthetic selenium-containing compound with antimicrobial activity, effect of ebselen on the growth of the strain, overview. The antifungal action of ebselen is related, at least in part, to its ability to interact with L-cysteine, high affinity of selenium for sulfhydryl groups) [Billack 2009]; SidK (a protein of Legionella pneumophila, an intracellular pathogen, specifically targets host v-ATPase. SidK interacts via an N-terminal portion with VatA, a key component of the proton pump leading to the inhibition of ATP hydrolysis and proton translocation. SidK inhibits vacuole acidification and impairs the ability of the cells to digest non-pathogenic Escherichia coli) [Xu 2010]; orthovanadate [Petrov 2010]; bafilomycin A1 [Muroi 1994]; destruxin B (specific and reversible inhibition, complete inhibition at concentrations above 0.02 mM) [Muroi 1994]; folimycin [Muroi 1994]; N-ethylmaleimide [Muroi 1994]; aluminum fluoride [Pedersen 2018]; beryllium fluoride [Pedersen 2018]
Ki in Saccharomyces cerevisiae: 0.0022 mM for vanadate (mutant D720V, pH 5.7, 30°C) [Petrov 2014]; 0.0027 mM for vanadate (wild-type, pH 5.7, 30°C) [Petrov 2014]; 0.0033 mM for vanadate (mutant D714N, pH 5.7, 30°C) [Petrov 2014]; 0.0035 mM for vanadate (mutant D720E, pH 5.7, 30°C) [Petrov 2014]; 0.0037 mM for vanadate (mutant D720N, pH 5.7, 30°C) [Petrov 2014]; 0.0043 mM for vanadate (mutant D720A, pH 5.7, 30°C) [Petrov 2014]; 0.001 mM for vanadate (mutant I719C, 30°C, pH 5.7) [Petrov 2015]; 0.001 mM for vanadate (mutant N715C, 30°C, pH 5.7) [Petrov 2015]; 0.001 mM for vanadate (mutant S716C, 30°C, pH 5.7) [Petrov 2015]; 0.0011 mM for vanadate (mutant D718C, 30°C, pH 5.7) [Petrov 2015]; 0.0012 mM for vanadate (mutant N715A, 30°C, pH 5.7) [Petrov 2015]; 0.0012 mM for vanadate (mutant S716A, 30°C, pH 5.7) [Petrov 2015]; 0.0019 mM for vanadate (mutant D720C, 30°C, pH 5.7) [Petrov 2015]; 0.002 mM for vanadate (mutant I719A, 30°C, pH 5.7) [Petrov 2015]; 0.0027 mM for vanadate (wild-type, 30°C, pH 5.7) [Petrov 2015]; 0.0033 mM for vanadate (mutant D714N, 30°C, pH 5.7) [Petrov 2015]; 0.0035 mM for vanadate (mutant D720E, 30°C, pH 5.7) [Petrov 2015]; 0.0037 mM for vanadate (mutant D718A, 30°C, pH 5.7) [Petrov 2015]; 0.0037 mM for vanadate (mutant D720N, 30°C, pH 5.7) [Petrov 2015]; 0.0055 mM for vanadate (mutant D720A, 30°C, pH 5.7) [Petrov 2015]
IC50 in Saccharomyces cerevisiae: 0.0013 mM for vanadate (mutant N792D, pH 5.7, 30°C) [Guerra 2007]; 0.0015 mM for vanadate (mutant M791A, pH 5.7, 30°C) [Guerra 2007]; 0.0015 mM for vanadate (mutant N792H, pH 5.7, 30°C) [Guerra 2007]; 0.0015 mM for vanadate (mutant N792Q, pH 5.7, 30°C) [Guerra 2007]; 0.0015 mM for vanadate (mutant Q798E, pH 5.7, 30°C) [Guerra 2007]; 0.0015 mM for vanadate (wild-type, pH 5.7, 30°C) [Guerra 2007]; 0.0018 mM for vanadate (mutant I809A, pH 5.7, 30°C) [Guerra 2007]; 0.0018 mM for vanadate (mutant L797A, pH 5.7, 30°C) [Guerra 2007]; 0.0018 mM for vanadate (mutant T802A, pH 5.7, 30°C) [Guerra 2007]; 0.0019 mM for vanadate (mutant M795A, pH 5.7, 30°C) [Guerra 2007]; 0.002 mM for vanadate (mutant G793E, pH 5.7, 30°C) [Guerra 2007]; 0.002 mM for vanadate (mutant L806A, pH 5.7, 30°C) [Guerra 2007]; 0.0021 mM for vanadate (mutant S800A, pH 5.7, 30°C) [Guerra 2007]; 0.0021 mM for vanadate (mutant T810A, pH 5.7, 30°C) [Guerra 2007]; 0.0022 mM for vanadate (mutant N792A, pH 5.7, 30°C) [Guerra 2007]; 0.0022 mM for vanadate (mutant R811A, pH 5.7, 30°C) [Guerra 2007]; 0.0022 mM for vanadate (mutant W805A, pH 5.7, 30°C) [Guerra 2007]; 0.0026 mM for vanadate (mutant F808A, pH 5.7, 30°C) [Guerra 2007]; 0.0027 mM for vanadate (mutant N804A, pH 5.7, 30°C) [Guerra 2007]; 0.0029 mM for vanadate (mutant G793A, pH 5.7, 30°C) [Guerra 2007]; 0.0042 mM for vanadate (mutant E803A, pH 5.7, 30°C) [Guerra 2007]; 0.0025 mM for 2-phenyl-1,2-benzisoselenazol-3(2H)-one (pH 6.5, 30°C) [Billack 2010]; 0.004 mM for 2-phenyl-1,2-benzisoselenazol-3(2H)-one 1-oxide (pH 6.5, 30°C) [Billack 2010]; 0.0067 mM for 2-(3-pyridinyl)-1,2-benzisoselenazol-3(2H)-one (pH 6.5, 30°C) [Billack 2010]; 0.003 mM for 2-phenyl-1,2-benzisoselenazol-3(2H)-one (pH not specified in the publication, 30°C) [Billack 2009]; 0.000004 mM for folimycin (pH and temperature not specified in the publication) [Muroi 1994]; 0.00002 mM for bafilomycin A1 (pH and temperature not specified in the publication) [Muroi 1994]; 0.0054 mM for destruxin B (pH and temperature not specified in the publication) [Muroi 1994]
KM in Saccharomyces cerevisiae: 1 mM for ATP [Serrano 1988b]; 0.17 mM for ATP (glucose-metabolizing cells) [Lecchi 2005]; 1.9 mM for ATP (glucose-starved cells) [Lecchi 2005]; 0.4 mM for ATP (mutant M795A, pH 5.7, 30°C) [Guerra 2007]; 0.7 mM for ATP (mutant E803A, pH 5.7, 30°C) [Guerra 2007]; 0.7 mM for ATP (mutant L797A, pH 5.7, 30°C) [Guerra 2007]; 0.8 mM for ATP (mutant F808A, pH 5.7, 30°C) [Guerra 2007]; 0.8 mM for ATP (mutant G793E, pH 5.7, 30°C) [Guerra 2007]; 0.9 mM for ATP (mutant R811A, pH 5.7, 30°C) [Guerra 2007]; 0.9 mM for ATP (mutant W805A, pH 5.7, 30°C) [Guerra 2007]; 1.1 mM for ATP (mutant G793A, pH 5.7, 30°C) [Guerra 2007]; 1.1 mM for ATP (mutant N792A, pH 5.7, 30°C) [Guerra 2007]; 1.1 mM for ATP (mutant N792H, pH 5.7, 30°C) [Guerra 2007]; 1.1 mM for ATP (mutant Q798E, pH 5.7, 30°C) [Guerra 2007]; 1.1 mM for ATP (mutant T802A, pH 5.7, 30°C) [Guerra 2007]; 1.1 mM for ATP (mutant T810A, pH 5.7, 30°C) [Guerra 2007]; 1.2 mM for ATP (mutant N792Q, pH 5.7, 30°C) [Guerra 2007]; 1.3 mM for ATP (mutant M791A, pH 5.7, 30°C) [Guerra 2007]; 1.3 mM for ATP (mutant N792D, pH 5.7, 30°C) [Guerra 2007]; 1.4 mM for ATP (mutant S800A, pH 5.7, 30°C) [Guerra 2007]; 1.4 mM for ATP (wild-type, pH 5.7, 30°C) [Guerra 2007]; 1.5 mM for ATP (mutant I809A, pH 5.7, 30°C) [Guerra 2007]; 1.6 mM for ATP (mutant N804A, pH 5.7, 30°C) [Guerra 2007]; 1.8 mM for ATP (mutant L806A, pH 5.7, 30°C) [Guerra 2007]; 0.7 mM for ATP (mutant enzyme E803A, at pH 5.7 and 30°C) [Petrov 2010]; 0.7 mM for ATP (mutant enzyme L797A, at pH 5.7 and 30°C) [Petrov 2010]; 1.4 mM for ATP (wild type enzyme, at pH 5.7 and 30°C) [Petrov 2010]; 0.161 mM for ATP (enzyme in vesicles from pH 7.0-grown cells, pH and temperature not specified in the publication) [Diakov 2010]; 0.184 mM for ATP (enzyme in vesicles from pH 5.0-grown cells, pH and temperature not specified in the publication) [Diakov 2010]; 0.7 mM for ATP (mutant D720A, pH 5.7, 30°C) [Petrov 2014]; 0.7 mM for ATP (mutant D720E, pH 5.7, 30°C) [Petrov 2014]; 0.9 mM for ATP (mutant D714N, pH 5.7, 30°C) [Petrov 2014]; 0.9 mM for ATP (mutant D720N, pH 5.7, 30°C) [Petrov 2014]; 1 mM for ATP (mutant D720V, pH 5.7, 30°C) [Petrov 2014]; 1.3 mM for ATP (wild-type, pH 5.7, 30°C) [Petrov 2014]; 0.5 mM for ATP (mutant D720C, 30°C, pH 5.7) [Petrov 2015]; 0.5 mM for ATP (mutant S716A, 30°C, pH 5.7) [Petrov 2015]; 0.6 mM for ATP (mutant N715A, 30°C, pH 5.7) [Petrov 2015]; 0.7 mM for ATP (mutant D720A, 30°C, pH 5.7) [Petrov 2015]; 0.7 mM for ATP (mutant D720E, 30°C, pH 5.7) [Petrov 2015]
KM in Saccharomyces cerevisiae: 0.9 mM for ATP (mutant D714N, 30°C, pH 5.7) [Petrov 2015]; 0.9 mM for ATP (mutant D720N, 30°C, pH 5.7) [Petrov 2015]; 1 mM for ATP (mutant I719A, 30°C, pH 5.7) [Petrov 2015]; 1 mM for ATP (mutant S716C, 30°C, pH 5.7) [Petrov 2015]; 1.1 mM for ATP (mutant D718A, 30°C, pH 5.7) [Petrov 2015]; 1.2 mM for ATP (mutant I719C, 30°C, pH 5.7) [Petrov 2015]; 1.3 mM for ATP (wild-type, 30°C, pH 5.7) [Petrov 2015]; 1.6 mM for ATP (mutant N715C, 30°C, pH 5.7) [Petrov 2015]; 2.8 mM for ATP (mutant D718C, 30°C, pH 5.7) [Petrov 2015]; 0.6 mM for ATP (activated enzyme state from plasma membrane, at pH 5.9 and 30°C) [Pedersen 2018]; 2.4 mM for ATP (basal enzyme state from plasma membrane, at pH 5.9 and 30°C) [Pedersen 2018]
Function in Saccharomyces cerevisiae: physiological function (the high capacity proton pump Pma1p plays a critical role in the intracellular regulation of pH and in nutrient uptake of yeast) [Billack 2010]; physiological function (v-ATPase is a multi-subunit machinery primarily responsible for organelle acidification in eukaryotic cells) [Xu 2010]; physiological function (H+-ATPase is a key enzyme of cell metabolism generating electrochemical proton gradient across the plasma membrane, thus playing an important role in the maintenance of ion homeostasis in the cell) [Petrov 2010]; physiological function (vacuolar proton-translocating ATPase is responsible for organelle acidification) [Diakov 2010]
Expression in Saccharomyces cerevisiae: up-regulated (there is 57% higher enzyme activity in vacuoles isolated after cell growth at extracellular pH of 7.0 than after growth at pH 5.0 in minimal medium) [Diakov 2010]
Localisation in Saccharomyces cerevisiae: plasma membrane [Serrano 1986, Serrano 1990, Berberian 1993, Capieaux 1993, Na 1993, Ahlers 1984, Serrano 1988a, Serrano 1988b, Lecchi 2005, Guerra 2007, Billack 2010, Billack 2009, Petrov 2010, Pedersen 2018]; plasma membrane (characteristics of phospholipid fatty acid composition of plasma membrane leading to the enhanced ethanol tolerance of the strain, are also efficicious to increase the percentage of activation of plasma membrane ATPase per unit of ethanol) [Hu 2004]; secretory vesicle [Guerra 2007, Petrov 2010]; enzyme localization study, overview [Johnson 2010]; vacuolar membrane [Johnson 2010, Muroi 1994]; vacuole [Billack 2010, Xu 2010, Diakov 2010]; lysosome [Xu 2010]
Post-translational modification in Saccharomyces cerevisiae: phosphoprotein (in carbon-starved cells with low enzymic activity, enzyme is singly phosphorylated at residue T512. In glucose-metabolizing cells with high ATPase activity, enzyme is doubly phosphorylated at S911 and T912) [Lecchi 2007]
Variants in Saccharomyces cerevisiae: C376L (mutation decreases activity and phosphorylation to a similar extent, ATPase activity is 65% of the activity of the wild type enzyme, 5fold increase in Ki for vanadate) [Serrano 1990]; D226N (decreased turnover and level of phosphorylated enzyme-intermediate) [Serrano 1990]; D226N (5% decrease in ATPase activity, 35% decrease in H+ transport) [Serrano 1990]; D378E (5fold lower Ki for vanadate than in wild type) [Serrano 1990]; D378E (no decrease in ATPase activity, 65% decrease in H+ transport) [Serrano 1990]; D378N (5fold lower Ki for vanadate than in wild type) [Serrano 1990]; D378T (about 3fold lower Ki for vanadate than in wild type) [Serrano 1990]; D378T (20% decrease in ATPase activity, 85% decrease in H+ transport) [Serrano 1990]; D534N (mutation decreases activity and phosphorylation to a similar extent, ATPase activity is 10% of the activity of the wild type enzyme) [Serrano 1990]; D560N (mutation decreases activity and phosphorylation to a similar extent, ATPase activity is 5% of the activity of the wild type enzyme) [Serrano 1990]; D634N (slow turnover, increased level of phosphorylated enzyme-intermediate, 10fold increase in Ki for vanadate) [Serrano 1990]; D638N (mutation decreases activity and phosphorylation to a similar extent, ATPase activity is 5% of the activity of the wild type enzyme) [Serrano 1990]; D730N (increased level of phosphorylated enzyme-intermediate) [Serrano 1990]; E233Q (no turnover, increased level of phosphorylated enzyme-intermediate) [Serrano 1990]; E233Q (70% decrease in ATPase activity, 85% decrease in H+ transport) [Serrano 1990]; K379Q (mutation decreases activity and phosphorylation to a similar extent, ATPase activity is 70% of the activity of the wild type enzyme) [Serrano 1990]; K379Q (abour 3fold lower Ki for vanadate than in wild type) [Serrano 1990]; K474H (mutation decreases activity and phosphorylation to a similar extent, ATPase activity is 10% of the activity of the wild type enzyme) [Serrano 1990]; K474Q (mutation decreases activity and phosphorylation to a similar extent, ATPase activity is less than 5% of the activity of the wild type enzyme) [Serrano 1990]; K474R (mutation decreases activity and phosphorylation to a similar extent, ATPase activity is 30% of the activity of the wild type enzyme) [Serrano 1990]; P335A (30% decrease in ATPase activity, 60% decrease in H+ transport) [Serrano 1990]; S234A (3.5fold increase in ATPase activity, 20% decrease in H+ transport) [Serrano 1990]
Variants in Saccharomyces cerevisiae: T231G (greatly increased level of phosphorylated enzyme-intermediate, 30fold higher Ki for vanadate) [Serrano 1990]; A135F (rate of acidification rapidly declines) [Na 1993]; A135G (wild-type rate of medium acidification) [Na 1993]; A135I (reduction in initial rate of acidification) [Na 1993]; A135L (wild-type rate of medium acidification) [Na 1993]; A135V (wild-type rate of medium acidification) [Na 1993]; L327V (different from wild type by resistance to hygromycin) [Na 1993]; S660C (different from wild type by resistance to hygromycin) [Na 1993]; S660F/F611L (different from wild type by resistance to hygromycin) [Na 1993]; E803A (74% of wild-type activity) [Guerra 2007]; F796A (no catalytic activity) [Guerra 2007]; F808A (83% of wild-type activity) [Guerra 2007]; G793A (38% of wild-type activity) [Guerra 2007]; G793E (36% of wild-type activity) [Guerra 2007]; I794A (no catalytic activity) [Guerra 2007]; I799A (no catalytic activity) [Guerra 2007]; I807A (no catalytic activity) [Guerra 2007]; I809A (88% of wild-type activity) [Guerra 2007]; L797A (105% of wild-type activity) [Guerra 2007]; L801A (no catalytic activity) [Guerra 2007]; L806A (120% of wild-type activity) [Guerra 2007]; M791A (49% of wild-type activity) [Guerra 2007]; M795A (45% of wild-type activity) [Guerra 2007]; N792A (53% of wild-type activity) [Guerra 2007]; N792D (98% of wild-type activity) [Guerra 2007]; N792H (64% of wild-type activity) [Guerra 2007]; N792Q (118% of wild-type activity) [Guerra 2007]; N804A (46% of wild-type activity) [Guerra 2007]; Q798A (no catalytic activity) [Guerra 2007]; Q798E (78% of wild-type activity) [Guerra 2007]; R811A (86% of wild-type activity) [Guerra 2007]; S800A (89% of wild-type activity, mutation in the middle of transmembrane helix M8, increase in apparent stoichiometry of H+ transport) [Guerra 2007]; T802A (52% of wild-type activity) [Guerra 2007]; T810A (84% of wild-type activity) [Guerra 2007]; W805A (65% of wild-type activity) [Guerra 2007]; D378S (model substrate for endoplasmic reticulum-associated degradation. Expression of the misfolded mutant proein induces heat shock response in the absence of elevated temperatures. Role for Hsp70 cytoplasmic chaperones in recognition by the endoplasmic reticulum-associated ubiquitination pathway) [Han 2007]; in plasma membrane fractions of mutants lacking vaculolar H+-ATPase activity, the activity of plasma membrane H+-ATPase is 65-75% lower than in wild-type. In the mutant, plasma membrane H+-ATPase protein is reduced in plasma membrane and increased at the vacuole and other compartments [Martinez-Munoz 2008]
Variants in Saccharomyces cerevisiae: E803A (15% ATPase and 13% H+ transport activity compared to the wild type enzyme. The mutation has no significant influence on the ATPase and cell sensitivity to heat shock. However, it causes a shift in the equilibrium between E1 and E2 conformations of the enzyme towards E1) [Petrov 2010]; F796A (4% ATPase and no H+ transport activity compared to the wild type enzyme. The mutation causes enzyme and cell sensitivity to heat shock when expressed in secretory vesicles) [Petrov 2010]; I794A (4% ATPase and no H+ transport activity compared to the wild type enzyme. The mutation increases temperature sensitivity of cells when the enzyme is expressed either in secretory vesicles or, to a lesser extent, in plasma membrane) [Petrov 2010]; I799A (2% ATPase and no H+ transport activity compared to the wild type enzyme. The mutation is lethal for cells regardless of expression of the enzyme in secretory vesicles or plasma membrane) [Petrov 2010]; I807A (11% ATPase and no H+ transport activity compared to the wild type enzyme) [Petrov 2010]; L797A (20% ATPase and 17% H+ transport activity compared to the wild type enzyme) [Petrov 2010]; L801A (7% ATPase and no H+ transport activity compared to the wild type enzyme) [Petrov 2010]; Q798A (1% ATPase and no H+ transport activity compared to the wild type enzyme. The mutation is lethal for cells regardless of expression of the enzyme in secretory vesicles or plasma membrane) [Petrov 2010]; D714A (22% of wild-type expression, intracellular trafficking is disrupted) [Petrov 2014]; D714E (12% of wild-type expression, intracellular trafficking is disrupted) [Petrov 2014]; D714N (67% of wild-type expression) [Petrov 2014]; D714V (4% of wild-type expression, intracellular trafficking is disrupted) [Petrov 2014]; D720A (63% of wild-type expression) [Petrov 2014]; D720E (61% of wild-type expression) [Petrov 2014]; D720N (72% of wild-type expression) [Petrov 2014]; D720V (41% of wild-type expression) [Petrov 2014]; D714A (5fold decrease in expression, loss of catalytic activity) [Petrov 2015]; D714C (mutation blocks trafficking, enzyme is not delivered to secretory vesicles. 4% of wild-type ATP hydrolysis) [Petrov 2015]; D714E (12% of wild-type expression, 7% of wild-type ATP hydrolysis) [Petrov 2015]; D714N (67% of wild-type expression, 97% of wild-type ATP hydrolysis) [Petrov 2015]; D718A (79% of wild-type expression, 104% of wild-type ATP hydrolysis) [Petrov 2015]; D718C (84% of wild-type expression, 108% of wild-type ATP hydrolysis) [Petrov 2015]
Variants in Saccharomyces cerevisiae: D720A (65% of wild-type expression, 47% of wild-type ATP hydrolysis) [Petrov 2015]; D720C (85% of wild-type expression, 80% of wild-type ATP hydrolysis) [Petrov 2015]; D720E (61% of wild-type expression, 87% of wild-type ATP hydrolysis) [Petrov 2015]; D720N (72% of wild-type expression, 88% of wild-type ATP hydrolysis) [Petrov 2015]; I719A (3fold reduction in coupling ratio between ATP hydrolysis and H+ transport) [Petrov 2015]; I719C (mutant is similar to wild-type) [Petrov 2015]; L717A (mutation blocks trafficking, enzyme is not delivered to secretory vesicles) [Petrov 2015]; L717C (mutation blocks trafficking, enzyme is not delivered to secretory vesicles) [Petrov 2015]; N715A (68% of wild-type expression, 71% of wild-type ATP hydrolysis) [Petrov 2015]; N715C (88% of wild-type expression, 58% of wild-type ATP hydrolysis) [Petrov 2015]; S716A (71% of wild-type expression, 60% of wild-type ATP hydrolysis) [Petrov 2015]; S716C (95% of wild-type expression, 101% of wild-type ATP hydrolysis) [Petrov 2015]; generation of stepwise truncation mutants. Truncations upstream of Lys889, removing more than 30 amino acid residues, yield no viable mutants, and the stretch from Ala881 (at the end of TM10) to Gly888 is required for stable folding and plasma membrane targeting. The stretch between Lys889 and Lys916 is ubiquitinated in carbon-starved cells as part of cellular quality control and is essential for normal ATPase folding and stability, as well as for autoinhibition of ATPase activity during glucose starvation. Removal of even one or two residues (Glu917 and Thr918) from the extreme C-terminus leads to visibly reduced expression of the ATPase at the plasma membrane [Mason 2014]
Subunits in Saccharomyces cerevisiae: x * 100000, SDS-PAGE [Pedersen 2018]; x * 996000, calculated from amino acid sequence [Pedersen 2018]
Molecular weight in Saccharomyces cerevisiae: 100000 Da (SDS-PAGE) [Pedersen 2018]
pH optimum in Saccharomyces cerevisiae: 5.7 [Serrano 1988b]; 5.4 (mutants G793A, G793E) [Guerra 2007]; 5.6 (mutant L797A) [Guerra 2007]; 5.7 (wild-type, mutants M791A, M795A, S800A, T802A, E803A, N804A, W805A, L806A, F808A, I809A, T810A, R811A, N792D, N792Q, N792H, Q798E) [Guerra 2007]; 6.9-7 (assay at) [Johnson 2010]; 6.5 (assay at) [Billack 2010]
Temperature optimum in Saccharomyces cerevisiae: 30 °C (assay at) [Billack 2010, Billack 2009]
Storage in Saccharomyces cerevisiae: 4°C, 50 mM MES/KOH (pH 6.5), 20% (v/v) glycerol, 50 mM KCl, 1 mM dithiothreitol, and 1 mM MgCl2, with and without inhibitors (1 mM aluminum fluoride or 1 mM beryllium fluoride), 3 weeks, no loss of activity [Pedersen 2018]
Cloning in Saccharomyces cerevisiae: enzyme fused to glutathione S-transferase, expressed in Escherichia coli [Capieaux 1993]; cloning of pma-1-A135V revertant alleles [Na 1993]; expressed in Saccharomyces cerevisiae NY13 cells [Petrov 2010]; expressed in BHK-21 cells [Muroi 1994]
Purification in Saccharomyces cerevisiae: enzyme fused to glutathione S-transferase, expressed in Escherichia coli [Capieaux 1993]; Reactive Red 120 bead chromatography [Pedersen 2018]
Application in Saccharomyces cerevisiae: nutrition (in wine yeast strains, ergosterol, oleic acid and palmitoleic acid contents in plasma membrane are highly correlated with ATPase activity and ethanol tolerance. Saccharomyces cerevisiae var. capensis flor yeast strain exhibits the highest ergosterol concentration in plasma membrane when grown in 4% ethanol and is the most ethanol-tolerant) [Aguilera 2006]; drug development (the enzyme is a target for development of specific inhibitors) [Johnson 2010]
Names used in Saccharomyces cerevisiae: plasma membrane ATPase [Hu 2004]; plasma membrane H+-ATPase [Pereira 2008, Billack 2009, Pedersen 2018]; V-ATPase [Johnson 2010, Xu 2010, Diakov 2010, Muroi 1994]; vacuolar proton-translocating ATPase [Johnson 2010, Diakov 2010]; plasma membrane H*-ATPase pump [Billack 2010]; Pma1p [Billack 2010, Billack 2009]; vacuolar ATPase [Billack 2010]; vacuolar H+-ATPase [Xu 2010]; H+-ATPase [Petrov 2010]; PMA1 [Petrov 2010, Petrov 2015, Mason 2014]; vacuolar-type H+-translocating ATPase [Muroi 1994]; PM H+-ATPase [Pedersen 2018]; Pma1p (isoform) [Pedersen 2018]

References:
[Serrano 1986] Serrano, R.; Kielland-Brandt, M.C.; Fink, G.R. Yeast plasma membrane ATPase is essential for growth and has homology with (Na+ + K+)-, K+- and Ca2+-ATPase (1986), Nature, 319, 689-593.
[Serrano 1990] Serrano, R.; Portillo, F. Catalytic and regulatory sites of yeast plasma membrane H+-ATPase studied by directed mutagenesis (1990), Biochim. Biophys. Acta, 1018, 195-199.
[Berberian 1993] Berberian, G.; Helguera, G.; Beauge, L. ATP activation of plasma membrane yeast H+-ATPase shows complex kinetics independently of the degree of purification (1993), Biochim. Biophys. Acta, 1153, 283-288.
[Goffeau 1981] Goffeau, A.; Slayman, C.W. The proton-translocating ATPase of the fungal plasma membrane (1981), Biochim. Biophys. Acta, 639, 197-223.
[Capieaux 1993] Capieaux, E.; Rapin, C.; Thines, D.; Dupont, Y.; Goffeau, A. Overexpression in Escherichia coli and purification of an ATP-binding peptide from the yeast plasma membrane H+-ATPase (1993), J. Biol. Chem., 268, 21895-21900.
[Na 1993] Na, S.; Perlin, D.S.; Seto-Young, D.; Wang, G.; Haber, J.E. Characterization of yeast plasma membrane H+-ATPase mutant pma1-A135V and its revertants (1993), J. Biol. Chem., 268, 11792-11797.
[Ahlers 1984] Ahlers, J. Effects of different salts on the plasma membrane ATPase and on proton transport in yeast (1984), Can. J. Biochem. Cell Biol., 62, 998-1005.
[Serrano 1988a] Serrano, R. Structure and function of proton translocating ATPase in plasma membranes of plants and fungi (1988), Biochim. Biophys. Acta, 947, 1-28.
[Serrano 1988b] Serrano, R. H+-ATPase from plasma membranes of Saccharomyces cerevisiae and Avena sativa roots: purification and reconstitution (1988), Methods Enzymol., 157, 533-544.
[Lecchi 2005] Lecchi, S.; Allen, K.E.; Pardo, J.P.; Mason, A.B.; Slayman, C.W. Conformational changes of yeast plasma membrane H(+)-ATPase during activation by glucose: role of threonine-912 in the carboxy-terminal tail (2005), Biochemistry, 44, 16624-16632.
[Hu 2004] Hu, C.K.; Bai, F.W.; An, L.J. Influence of phospholipid fatty acid composition of plasma membrane on sensitivity of plasma membrane AtPase of a self-flocculating yeast to in vivo ethanol activation and its relationship to ethanol tolerance (2004), Sheng Wu Gong Cheng Xue Bao, 20, 784-789.
[Guerra 2007] Guerra, G.; Petrov, V.V.; Allen, K.E.; Miranda, M.; Pardo, J.P.; Slayman, C.W. Role of transmembrane segment M8 in the biogenesis and function of yeast plasma-membrane H(+)-ATPase (2007), Biochim. Biophys. Acta, 1768, 2383-2392.
[Aguilera 2006] Aguilera, F.; Peinado, R.A.; Millan, C.; Ortega, J.M.; Mauricio, J.C. Relationship between ethanol tolerance, H+ -ATPase activity and the lipid composition of the plasma membrane in different wine yeast strains (2006), Int. J. Food Microbiol., 110, 34-42.
[Chan 2007] Chan, G.; Hardej, D.; Santoro, M.; Lau-Cam, C.; Billack, B. Evaluation of the antimicrobial activity of ebselen: role of the yeast plasma membrane H+-ATPase (2007), J. Biochem. Mol. Toxicol., 21, 252-264.
[Han 2007] Han, S.; Liu, Y.; Chang, A. Cytoplasmic Hsp70 promotes ubiquitination for endoplasmic reticulum-associated degradation of a misfolded mutant of the yeast plasma membrane ATPase, PMA1 (2007), J. Biol. Chem., 282, 26140-26149.
[Lecchi 2007] Lecchi, S.; Nelson, C.J.; Allen, K.E.; Swaney, D.L.; Thompson, K.L.; Coon, J.J.; Sussman, M.R.; Slayman, C.W. Tandem phosphorylation of Ser-911 and Thr-912 at the C terminus of yeast plasma membrane H+-ATPase leads to glucose-dependent activation (2007), J. Biol. Chem., 282, 35471-35481.
[Martinez-Munoz 2008] Martinez-Munoz, G.A.; Kane, P.M. Vacuolar and plasma membrane proton pumps collaborate to achieve cytosolic pH homeostasis in yeast (2008), J. Biol. Chem., 283, 20309-20319.
[Pereira 2008] Pereira, M.B.; Tisi, R.; Fietto, L.G.; Cardoso, A.S.; Franca, M.M.; Carvalho, F.M.; Tropia, M.J.; Martegani, E.; Castro, I.M.; Brandao, R.L. Carbonyl cyanide m-chlorophenylhydrazone induced calcium signaling and activation of plasma membrane H(+)-ATPase in the yeast Saccharomyces cerevisiae (2008), FEMS Yeast Res., 8, 622-630.
[Johnson 2010] Johnson, R.M.; Allen, C.; Melman, S.D.; Waller, A.; Young, S.M.; Sklar, L.A.; Parra, K.J. Identification of inhibitors of vacuolar proton-translocating ATPase pumps in yeast by high-throughput screening flow cytometry (2010), Anal. Biochem., 398, 203-211.
[Billack 2010] Billack, B.; Pietka-Ottlik, M.; Santoro, M.; Nicholson, S.; Mlochowski, J.; Lau-Cam, C. Evaluation of the antifungal and plasma membrane H+-ATPase inhibitory action of ebselen and two ebselen analogs in S. cerevisiae cultures (2010), J. Enzyme Inhib. Med. Chem., 25, 312-317.
[Billack 2009] Billack, B.; Santoro, M.; Lau-Cam, C. Growth inhibitory action of ebselen on fluconazole-resistant Candida albicans: role of the plasma membrane H+-ATPase (2009), Microb. Drug Resist., 15, 77-83.
[Xu 2010] Xu, L.; Shen, X.; Bryan, A.; Banga, S.; Swanson, M.S.; Luo, Z.Q. Inhibition of host vacuolar H+-ATPase activity by a Legionella pneumophila effector (2010), PLoS Pathog., 6, e1000822.
[Petrov 2010] Petrov, V.V. Point mutations in Pma1 H+-ATPase of Saccharomyces cerevisiae: influence on its expression and activity (2010), Biochemistry, 75, 1055-1063.
[Diakov 2010] Diakov, T.T.; Kane, P.M. Regulation of vacuolar proton-translocating ATPase activity and assembly by extracellular pH (2010), J. Biol. Chem., 285, 23771-23778.
[Petrov 2014] Petrov, V.; Ibragimov, R. Effect of point substitutions of Asp-714 and Asp-720 residues on the structure and function of the H+-ATPase of the yeast plasma membrane (2014), Appl. Biochem. Microbiol., 50, 508-515.
[Petrov 2015] Petrov, V. Role of loop L5-6 connecting transmembrane segments M5 and M6 in biogenesis and functioning of yeast Pma1 H+-ATPase (2015), Biochemistry, 80, 31-44.
[Mason 2014] Mason, A. B.; Allen, K.; Slaymana, C. C-Terminal truncations of the Saccharomyces cerevisiae PMA1 H+-ATPase have major impacts on protein conformation, trafficking, quality control, and function (2014), Eukaryot. Cell, 13, 43-52.
[Muroi 1994] Muroi, M.; Shiragami, N.; Takatsuki, A. Destruxin B, a specific and readily reversible inhibitor of vacuolar-type H+-translocating ATPase (1994), Biochem. Biophys. Res. Commun., 205, 1358-1365 .
[Pedersen 2018] Pedersen, J.T.; Kanashova, T.; Dittmar, G.; Palmgren, M. Isolation of native plasma membrane H+-ATPase (Pma1p) in both the active and basal activation states (2018), FEBS Open Bio, 8, 774-783 .